A KEGG module

Reaction steps:
(1) D-Arginine => 5-Guanidino-2-oxopentanoate. D-Arginine + Acceptor + H2O <=> 5-Guanidino-2-oxopentanoate + Ammonia + Reduced acceptor (R11018, EC 1.4.99.6); catalysed by D-arginine dehydrogenase (dauA, K19746).
(2) 5-Guanidino-2-oxopentanoate => L-Arginine. 5-Guanidino-2-oxopentanoate + NADH + H+ + Ammonia <=> L-Arginine + NAD+ + H2O (R11031, EC 1.4.1.25); catalysed by L-arginine dehydrogenase (dauB, K19744). Alternatively: 5-Guanidino-2-oxopentanoate + NADPH + H+ + Ammonia <=> L-Arginine + NADP+ + H2O (R11032, EC 1.4.1.25); catalysed by L-arginine dehydrogenase (dauB, K19744).

Required orthologs, block by block:
(1) D-arginine dehydrogenase (dauA, K19746)
(2) L-arginine dehydrogenase (dauB, K19744)

Logical definition:
K19746 K19744

Organisms with the complete set:
  72 genomes: Bacteria 72
  Including Metapseudomonas resinovorans, Pseudomonas aeruginosa PAO1, Pseudomonas aeruginosa PAO1-VE13, Pseudomonas aeruginosa PAO1-VE2, Pseudomonas aeruginosa UCBPP-PA14, Pseudomonas aeruginosa LESB58

The module described above: D-Arginine racemization, D-arginine => L-arginine
KEGG module M00947
Class: Pathway modules > Amino acid metabolism > Other amino acid metabolism

Pathways:
  D-Amino acid metabolism (map00470)
  Metabolic pathways (map01100)

References:
  Li C and Lu CD. Arginine racemization by coupled catabolic and anabolic dehydrogenases. Proc Natl Acad Sci U S A 106:906-11 (2009) doi:10.1073/pnas.0808269106
